MNXR162627: Rxn07486

Reaction: L-xylo-hex-3-ulonolactone (MNXM1093265) + Protein N(pi)-phospho-L-histidine (MNXM1094022) = A [protein]-L-histidine (MNXM1093975) + L-ascorbate-6-phosphate (MNXM733261)
Not balanced or not checked.
Compounds:
- L-xylo-hex-3-ulonolactone (MNXM1093265; biggM:l23uo)
- Protein N(pi)-phospho-L-histidine (MNXM1094022; biggM:pplhis)
- A [protein]-L-histidine (MNXM1093975; biggM:phis__L)
- L-ascorbate-6-phosphate (MNXM733261; biggM:ascb6p), C6H7O9P, charge -2, SMILES O=C1OC(C(O)COP(=O)([O-])O)C([O-])=C1O

The same reaction in each source database:
- BiGG SAS89 (Rxn07486): L-ascorbate-6-phosphate + A [protein]-L-histidine = H+ + L-xylo-hex-3-ulonolactone + Protein N(pi)-phospho-L-histidine
